Pathway figure: The paraShu mutation on central carbon metabolism
Paper: Effects of a Gain-of-Function Mutation in the Voltage-Gated Sodium Channel Gene, and of Dietary α-Linolenic Acid Supplementation, on Whole-Body Metabolism in Drosophila. Karina Kruth, et al. Res Sq. 2025 Oct 14;51(1). PMC12633168, F4
Candidate Homo sapiens genes, from OCR of the figure and alias matching: ATP8A2, WDTC1, DECR1, BRCA2, FANCD2, PSEN1

Caption: Shown are metabolites of central carbon metabolism, including those involved in glycolysis (A), the tricarboxylic acid (TCA) cycle (B), and the pentose phosphate pathway (C). Differences in metabolites in Shu-Ctrl relative to WT-Ctrl flies are indicated as follows: red boxes, upregulated (FDR < 0.05); pink boxes, upregulated (FDR < 0.1); blue boxes, downregulated (FDR < 0.05); cyan boxes, downregulated (FDR < 0.1); yellow boxes, unchanged; white boxes, not measured. Fold change (FC) values are shown, where FC > 1 denotes an increase and FC < 1 denotes a decrease in metabolite levels in Shu-Ctrl flies relative to WT-Ctrl flies
